# STAT5B homodimer complex (Signal transducer and activator of transcription 5B, STAT5B, UniProt P51692)

Organism: Homo sapiens

## Regulation
Protein kinase C activates (+) STAT5B homodimer complex
Tyrosine-protein kinase JAK2 activates (+) STAT5B homodimer complex

## Function
Carries out a dual function: signal transduction and activation of transcription. Mediates cellular responses to the cytokine KITLG/SCF and other growth factors. Binds to the GAS element and activates PRL-induced transcription.